Pathway figure: Modes of cell death in NASH
Paper: How does hepatic lipid accumulation lead to lipotoxicity in non-alcoholic fatty liver disease?. Yana Geng, et al. Hepatol Int. 2021 Feb;15(1):21-35. PMC7886759, F4
Possible Homo sapiens genes, matched automatically to the figure's text: MLKL, GSDMD, NLRP3, FAS

Caption: Modes of cell death in NASH. Apoptosis, necroptosis and pyroptosis have all been described in NASH. Apoptosis, which can be demonstrated by caspase 3/7 activation, is triggered through both intrinsic and extrinsic pathways in NASH. Lysosomal dysfunction and ER stress are involved in the initiation of intrinsic pathway. In addition, caspase 2 is increased in NASH, whereas caspase 9 level is reduced in ballooned hepatocytes. In the extrinsic pathway, death receptor 5, apoptosis antigen 1 (Fas) and tumor necrosis factor receptor 1 (TNF-R1) are increased in NASH leading to activation of caspase 8 and induction of apoptosis. Necroptosis is characterized as a mixed lineage kinase domain-like pseudokinase (MLKL) related pore formation in the plasma membrane. It is induced by Receptor-Interacting Protein 3 (RIP3) and RIP1. Caspase 8 inhibits RIP3 activation. Pyroptosis is characterized as gasdermin D (GSDMD) mediated pore formation in the plasma membrane. Its activation is accompanied by inflammasome formation, which involves the maturation of caspase 1, IL-1β and NLRP3. Arrows (red) indicate the up- or down-expressions of specific proteins in NAFLD. IL-1β interleukin-1β, NLRP3 NACHT, LRR and PYD domains-containing protein 3
